DYN1 (SGD:S000001762)
GO-CAM causal activity model. Organism: Saccharomyces cerevisiae S288C.

Annotated activities:
- DYN1 has ATP binding [direct assay: PMID 25941405]
- DYN1 has minus-end-directed microtubule motor activity [direct assay: PMID 25941405]
- DYN1 acts in nuclear migration along microtubule [genetic interaction: PMID 9201714]
- DYN1 acts in mitotic sister chromatid segregation [genetic interaction: PMID 7860634]
- DYN1 acts in establishment of mitotic spindle localization [mutant phenotype: PMID 21633107]
- DYN1 acts in establishment of mitotic spindle orientation [mutant phenotype: PMID 9281582]
Other statements:
- DYN1 (located in astral microtubule) [direct assay: PMID 16580990]
- DYN1 (located in cell cortex) [direct assay: PMID 15642746]
- DYN1 (located in cytoplasmic microtubule) [direct assay: PMID 12566428]
- DYN1 (located in spindle pole body) [direct assay: PMID 16580990]
- DYN1 (part of cytoplasmic dynein complex) [physical interaction: PMID 9658168]